Caption: The chemical structure of estrogen, estrogen metabolites and sorafenib. Estrogen:estrone (E1), 17-β-estradiol (Estradiol,E2), Estriol (E3), Estretrol (E4) and Tamoxifen; Estrogen metabolites: 2-Methoxyestradiol (2-ME); Sorafenib.
Paper: Anti-Hepatocellular Carcinoma Effect and Molecular Mechanism of the Estrogen Signaling Pathway. Yusheng Guo, et al. Front Oncol. 2021;11:763539. PMC8789654, F1
Pathway figure: Anti-Hepatocellular Carcinoma Effect and Molecular Mechanism of the Estrogen Signaling Pathway
